A microbial biotransformation rule
1,3-Dinitro-1,2,3,4-tetrahydro-1,3,5-triazine -> 1-Nitro-1,2-dihydro-1,3,5-triazine
Aerobic Likelihood: Unlikely
EAWAG-BBD Reaction(s):
- 1,3-Dinitro-1,2,3,4-tetrahydro-1,3,5-triazine ([O-][N+](=O)N1CN=CN(C1)[N+]([O-])=O) => 1-Nitro-1,2-dihydro-1,3,5-triazine ([O-][N+](=O)N1CN=CN=C1) + H+ + NO2-; catalysed by unspecific monooxygenase (EC 1.14.14.1); reference: Bhushan B, Trott S, Spain JC, Halasz A, Paquet L, Hawari J. Appl Environ Microbiol (2003) 69(3): 1347-51.
- Hexahydro-1,3,5-trinitro-1,3,5-triazine ([O-][N+](=O)N1CN(CN(C1)[N+]([O-])=O)[N+]([O-])=O) => 1,3-Dinitro-1,2,3,4-tetrahydro-1,3,5-triazine ([O-][N+](=O)N1CN=CN(C1)[N+]([O-])=O) + H+ + NO2-; catalysed by unspecific monooxygenase (EC 1.14.14.1); reference: Fournier D, Halasz A, Spain J, Fiurasek P, Hawari J. Appl Environ Microbiol (2002) 68(1): 166-72.
Comments:
Enzymes whose known reactions match this rule in silico (enviLink): unspecific monooxygenase (EC 1.14.14.1).

Rule bt0397: Hexahydro-1,3,5-trinitro-1,3,5-triazine -> 1,3-Dinitro-1,2,3,4-tetrahydro-1,3,5-triazine.